Organism: Schizosaccharomyces pombe (strain 972 / ATCC 24843) (Fission yeast)

Sub-pathway: L-leucine from 3-methyl-2-oxobutanoate
Step 1 of 4: 2-isopropylmalate synthase, gene leu3, UniProt O59736, EC 2.3.3.13
  3-methyl-2-oxobutanoate + acetyl-CoA + H2O = (2S)-2-isopropylmalate + CoA + H(+) [RHEA:21524]
  Cofactors: a divalent metal cation
Step 2 of 4: 3-isopropylmalate dehydratase, gene leu2, UniProt O14289, EC 4.2.1.33
  (2R,3S)-3-isopropylmalate = (2S)-2-isopropylmalate [RHEA:32287]
  Cofactors: [4Fe-4S] cluster
  Function: Catalyzes the isomerization between 2-isopropylmalate and 3-isopropylmalate, via the formation of 2-isopropylmaleate.
Step 3 of 4: 3-isopropylmalate dehydrogenase, gene leu1, UniProt P18869, EC 1.1.1.85
  (2R,3S)-3-isopropylmalate + NAD(+) => 4-methyl-2-oxopentanoate + CO2 + NADH [RHEA:32271] PMID:3063400
  Cofactors: Mg(2+), Mn(2+)
  Location: Cytoplasm
  Function: Catalyzes the oxidation of 3-carboxy-2-hydroxy-4-methylpentanoate (3-isopropylmalate) to 3-carboxy-4-methyl-2-oxopentanoate. The product decarboxylates to 4-methyl-2 oxopentanoate.
  Evidence for the pathway: curator inference (PMID:3063400)

Pathway: L-leucine biosynthesis (amino-acid biosynthesis) in Schizosaccharomyces pombe (strain 972 / ATCC 24843) (Fission yeast).
